Lipoprotein biosynthesis (diacylglyceryl transfer) in Gluconobacter oxydans (strain 621H) (Gluconobacter suboxydans)

Class: Protein modification

Member: Phosphatidylglycerol--prolipoprotein diacylglyceryl transferase, gene lgt (GOX1135), UniProt Q5FRU4, EC 2.5.1.145
  L-cysteinyl-[prolipoprotein] + a 1,2-diacyl-sn-glycero-3-phospho-(1'-sn-glycerol) = an S-1,2-diacyl-sn-glyceryl-L-cysteinyl-[prolipoprotein] + sn-glycerol 1-phosphate + H(+) [RHEA:56712]
  Location: Cell inner membrane; Multi-pass membrane protein
  Evidence for the pathway: by sequence model
